# mmu-miR-466i-3p

Organism: Mus musculus
Source: miRTarBase
Content: experimentally tested microRNA to target interactions; genes are those of the organism named

Repressed targets with strong evidence (1):
- Sox9 (SRY (sex determining region Y)-box 9): Luciferase reporter assay, Western blotting, Microarray, Immunoprecipitaion (IP), RNA-seq, qRT-PCR, In situ hybridization, Flow cytometry; PMID 32686598

Weak evidence from HITS-CLIP, PMID 19536157 (56):
- Tas1r3 (taste receptor, type 1, member 3)
- Rad54l2 (RAD54 like 2 (S. cerevisiae))
- Pbld2 (phenazine biosynthesis-like protein domain containing 2)
- Map3k7 (mitogen-activated protein kinase kinase kinase 7)
- Nup133 (nucleoporin 133)
- Dzank1 (double zinc ribbon and ankyrin repeat domains 1)
- Prr5 (proline rich 5 (renal))
- Il17ra (interleukin 17 receptor A)
- Fam78b (family with sequence similarity 78, member B)
- Wfs1 (wolframin ER transmembrane glycoprotein)
- Mms22l (MMS22-like, DNA repair protein)
- Klra2 (killer cell lectin-like receptor, subfamily A, member 2)
- Vegfa (vascular endothelial growth factor A)
- Mdga1 (MAM domain containing glycosylphosphatidylinositol anchor 1)
- Nufip2 (nuclear FMR1 interacting protein 2)
- Ms4a4c (membrane-spanning 4-domains, subfamily A, member 4C)
- Plcl1 (phospholipase C-like 1)
- Clec7a (C-type lectin domain family 7, member a)
- Mast3 (microtubule associated serine/threonine kinase 3)
- Lnpk (lunapark, ER junction formation factor)
- Gmeb1 (glucocorticoid modulatory element binding protein 1)
- Tmem252 (transmembrane protein 252)
- Desi2 (desumoylating isopeptidase 2)
- Diaph2 (diaphanous related formin 2)
- Grin2b (glutamate receptor, ionotropic, NMDA2B (epsilon 2))
- Hrk (harakiri, BCL2 interacting protein (contains only BH3 domain))
- 2900026A02Rik (RIKEN cDNA 2900026A02 gene)
- Zbtb10 (zinc finger and BTB domain containing 10)
- Ifitm7 (interferon induced transmembrane protein 7)
- Nrg3 (neuregulin 3)
- Cdk12 (cyclin dependent kinase 12)
- Trim44 (tripartite motif-containing 44)
- Msx2 (msh homeobox 2)
- Alkbh5 (alkB homolog 5, RNA demethylase)
- Mrap2 (melanocortin 2 receptor accessory protein 2)
- Dusp18 (dual specificity phosphatase 18)
- Pak6 (p21 (RAC1) activated kinase 6)
- Ctif (CBP80/20-dependent translation initiation factor)
- Nrf1 (nuclear respiratory factor 1)
- Tdrd1 (tudor domain containing 1)
- Zxdc (ZXD family zinc finger C)
- Irgq (immunity-related GTPase family, Q)
- Bcl2l11 (BCL2 like 11)
- Alkbh1 (alkB homolog 1, histone H2A dioxygenase)
- Slc41a3 (solute carrier family 41, member 3)
- Cytip (cytohesin 1 interacting protein)
- Ddit4l (DNA-damage-inducible transcript 4-like)
- Fign (fidgetin)
- Drc5 (dynein regulatory complex subunit 5)
- Mmp12 (matrix metallopeptidase 12)
- Grik3 (glutamate receptor, ionotropic, kainate 3)
- Slc10a2 (solute carrier family 10, member 2)
- Prrg3 (proline rich Gla (G-carboxyglutamic acid) 3 (transmembrane))
- Dnajb1 (DnaJ heat shock protein family (Hsp40) member B1)
- Nkx1-2 (NK1 homeobox 2)
- Serpinb8 (serine (or cysteine) peptidase inhibitor, clade B, member 8)

Weak evidence from HITS-CLIP, PMID 21258322 (136):
- Gnl3l (guanine nucleotide binding protein nucleolar 3 like)
- Gm1587 (predicted gene 1587)
- Hk2 (hexokinase 2)
- Eif2s1 (eukaryotic translation initiation factor 2, subunit 1 alpha)
- Fbxl14 (F-box and leucine-rich repeat protein 14)
- Stx1b (syntaxin 1B)
- Atosb (atos homolog B)
- Oscp1 (organic solute carrier partner 1)
- Tns1 (tensin 1)
- Fgf5 (fibroblast growth factor 5)
- Slfn5 (schlafen 5)
- Scg2 (secretogranin II)
- Igf1 (insulin-like growth factor 1)
- Ids (iduronate 2-sulfatase)
- Lonrf1 (LON peptidase N-terminal domain and ring finger 1)
- Cyb5r1 (cytochrome b5 reductase 1)
- Frat2 (frequently rearranged in advanced T cell lymphomas 2)
- Larp1 (La ribonucleoprotein 1, translational regulator)
- Unc5a (unc-5 netrin receptor A)
- Zc3h12d (zinc finger CCCH type containing 12D)
- Rap2b (RAP2B, member of RAS oncogene family)
- Grk3 (G protein-coupled receptor kinase 3)
- Nacc2 (nucleus accumbens associated 2, BEN and BTB (POZ) domain containing)
- Unc5c (unc-5 netrin receptor C)
- Acvr1b (activin A receptor, type 1B)
- Azi2 (5-azacytidine induced gene 2)
- Mrps24 (mitochondrial ribosomal protein S24)
- Lmx1a (LIM homeobox transcription factor 1 alpha)
- Tmem201 (transmembrane protein 201)
- Akap5 (A kinase anchor protein 5)
- Itpripl2 (inositol 1,4,5-triphosphate receptor interacting protein-like 2)
- Ldb3 (LIM domain binding 3)
- Pgbd1 (piggyBac transposable element derived 1)
- Synj2bp (synaptojanin 2 binding protein)
- Armc2 (armadillo repeat containing 2)
- Spag7 (sperm associated antigen 7)
- Jag2 (jagged 2)
- Zfp516 (zinc finger protein 516)
- Gpcpd1 (glycerophosphocholine phosphodiesterase 1)
- Pcgf2 (polycomb group ring finger 2)
- Bpifc (BPI fold containing family C)
- Prss22 (serine protease 22)
- Hif3a (hypoxia inducible factor 3, alpha subunit)
- Slc11a2 (solute carrier family 11 (proton-coupled divalent metal ion transporters), member 2)
- St6galnac1 (ST6 (alpha-N-acetyl-neuraminyl-2,3-beta-galactosyl-1,3)-N-acetylgalactosaminide alpha-2,6-sialyltransferase 1)
- Rraga (Ras-related GTP binding A)
- Bcl2l15 (BCLl2-like 15)
- Zfp963 (zinc finger protein 963)
- Ermp1 (endoplasmic reticulum metallopeptidase 1)
- Atg10 (autophagy related 10)
- Arf3 (ARF GTPase 3)
- Ppp1r14c (protein phosphatase 1, regulatory inhibitor subunit 14C)
- Pik3r1 (phosphoinositide-3-kinase regulatory subunit 1)
- Ssr1 (signal sequence receptor, alpha)
- Vps72 (vacuolar protein sorting 72)
- Hecw1 (HECT, C2 and WW domain containing E3 ubiquitin protein ligase 1)
- Ndrg2 (N-myc downstream regulated gene 2)
- Adamts9 (ADAM metallopeptidase with thrombospondin type 1 motif 9)
- Bbc3 (BCL2 binding component 3)
- Gm57858 (gene model 57858)
- Btnl9 (butyrophilin-like 9)
- Tril (TLR4 interactor with leucine-rich repeats)
- Eif4e2 (eukaryotic translation initiation factor 4E member 2)
- Zfp354a (zinc finger protein 354A)
- Sox7 (SRY (sex determining region Y)-box 7)
- Zfp839 (zinc finger protein 839)
- Crim1 (cysteine rich transmembrane BMP regulator 1)
- Rnf157 (ring finger protein 157)
- Tnfrsf11a (tumor necrosis factor receptor superfamily, member 11a, NFKB activator)
- Slc6a17 (solute carrier family 6 (neurotransmitter transporter), member 17)
- Piga (phosphatidylinositol glycan anchor biosynthesis, class A)
- Sgms1 (sphingomyelin synthase 1)
- 1700028K03Rik (RIKEN cDNA 1700028K03 gene)
- Prdx1 (peroxiredoxin 1)
- Appl1 (adaptor protein, phosphotyrosine interaction, PH domain and leucine zipper containing 1)
- Mef2a (myocyte enhancer factor 2A)
- Syt12 (synaptotagmin XII)
- Foxj3 (forkhead box J3)
- Cep76 (centrosomal protein 76)
- Zfp951 (zinc finger protein 951)
- Arl4c (ADP-ribosylation factor-like 4C)
- Mtfr2 (mitochondrial fission regulator 2)
- Cst6 (cystatin E/M)
- Sytl4 (synaptotagmin-like 4)
- Ss18l1 (SS18, nBAF chromatin remodeling complex subunit like 1)
- Rab3c (RAB3C, member RAS oncogene family)
- Rwdd4a (RWD domain containing 4A)
- Nfatc2 (nuclear factor of activated T cells, cytoplasmic, calcineurin dependent 2)
- Cnr1 (cannabinoid receptor 1)
- Lhfpl4 (lipoma HMGIC fusion partner-like protein 4)
- Wfdc12 (WAP four-disulfide core domain 12)
- Epha4 (Eph receptor A4)
- Srxn1 (sulfiredoxin 1 homolog (S. cerevisiae))
- Pfas (phosphoribosylformylglycinamidine synthase (FGAR amidotransferase))
- Pappa (pregnancy-associated plasma protein A)
- Synpo2l (synaptopodin 2-like)
- Fam107a (family with sequence similarity 107, member A)
- Dus3l (dihydrouridine synthase 3 like)
- Ociad2 (OCIA domain containing 2)
- Mcam (melanoma cell adhesion molecule)
- Trim12c (tripartite motif-containing 12C)
- Cry2 (cryptochrome circadian regulator 2)
- Ubac1 (ubiquitin associated domain containing 1)
- Sin3a (SIN3 transcription regulator family member A)
- Usf2 (upstream transcription factor 2)
- Lin28b (lin-28 homolog B)
- Ldlrad3 (low density lipoprotein receptor class A domain containing 3)
- Tspan31 (tetraspanin 31)
- Phtf2 (putative homeodomain transcription factor 2)
- Arhgap12 (Rho GTPase activating protein 12)
- Bsn (bassoon)
- Slc16a10 (solute carrier family 16 (monocarboxylic acid transporters), member 10)
- Ankle1 (ankyrin repeat and LEM domain containing 1)
- Slx1b (structure-specific endonuclease subunit SLX1B)
- Rflnb (refilin B)
- Tmbim1 (transmembrane BAX inhibitor motif containing 1)
- Mast4 (microtubule associated serine/threonine kinase family member 4)
- Ptp4a2 (protein tyrosine phosphatase 4a2)
- Kctd11 (potassium channel tetramerisation domain containing 11)
- Dnajb4 (DnaJ heat shock protein family (Hsp40) member B4)
- Dpm1 (dolichyl-phosphate mannosyltransferase subunit 1, catalytic)
- Dhx37 (DEAH-box helicase 37)
- Cops7b (COP9 signalosome subunit 7B)
- Gpr20 (G protein-coupled receptor 20)
- Usp27x (ubiquitin specific peptidase 27, X chromosome)
- Zfp827 (zinc finger protein 827)
- Tmem178b (transmembrane protein 178B)
- Tbc1d22b (TBC1 domain family, member 22B)
- Akap10 (A kinase anchor protein 10)
- Gpd1l (glycerol-3-phosphate dehydrogenase 1-like)
- Otog (otogelin)
- Ston2 (stonin 2)
- Hook3 (hook microtubule tethering protein 3)
- Fus (fused in sarcoma)
- Snhg11 (small nucleolar RNA host gene 11)
- Loxl3 (lysyl oxidase-like 3)

Weak evidence from HITS-CLIP, PMID 23142080 (41):
Fam168b, Stxbp6, Fam227a, Chrna1, Cadm3, Tagap, Efnb2, Zfhx3, Fndc3a, Ints6, Zscan4d, Plag1, Fat3, Brd10, Tagap1, Ms4a4b, Gxylt1, Cdc37, Hif1an, Scrt2, Rpp14, Haus2, Gnb4, Spta1, Slc6a8,
C2cd4c, Pde4dip, Dnajb6, Phactr2, Msr1, Kdm7a, Gtf2h2, Ddx55, Set, Srp72, Anln, Zbtb42, Cep170b, Gm5148, Decr1, Skint7

Weak evidence from HITS-CLIP, PMID 23597149 (50):
Aak1, Abca6, Acot11, Adcyap1r1, Adm, Arl14epl, Arl5b, Atxn7, Cebpa, Chek1, Dusp9, E2f1, Erc1, Ets1, Fam169b, Fbxl17, Fhod1, Foxn3, Ifit3b, Ikzf2, Il18r1, Kcnc1, Luc7l2, Lzts3, Mill1,
Mtx3, Nrp2, Nsd3, Oas3, Pard6b, Pcdh15, Plxna4, Rnf152, Rtf1, Six4, Slc25a46, Slc25a51, Smarca4, Spata13, Syt2, Tbc1d13, Tbl1xr1, Tcf4, Thsd4, Tns3, Tyw1, Ubn2, Zbtb34, Zfp408, Zfp871

Weak evidence from HITS-CLIP, PMID 25083871 (98):
- 4933427D06Rik (RIKEN cDNA 4933427D06 gene)
- A630001G21Rik (RIKEN cDNA A630001G21 gene)
- Aplnr (apelin receptor)
- Apol8 (apolipoprotein L 8)
- Arhgap32 (Rho GTPase activating protein 32)
- Arl8a (ADP-ribosylation factor-like 8A)
- Atxn1 (ataxin 1)
- B3gnt2 (UDP-GlcNAc:betaGal beta-1,3-N-acetylglucosaminyltransferase 2)
- B4galt6 (UDP-Gal:betaGlcNAc beta 1,4-galactosyltransferase, polypeptide 6)
- Bltp3b (bridge-like lipid transfer protein family member 3B)
- Ccdc121rt1 (coiled-coil domain containing 121, retrogene 1)
- Ccdc169 (coiled-coil domain containing 169)
- Ccpg1 (cell cycle progression 1)
- Cdc14a (CDC14 cell division cycle 14A)
- Chic1 (cysteine-rich hydrophobic domain 1)
- Col24a1 (collagen, type XXIV, alpha 1)
- Col8a1 (collagen, type VIII, alpha 1)
- Csnk1e (casein kinase 1, epsilon)
- Csrnp3 (cysteine-serine-rich nuclear protein 3)
- Ctsl (cathepsin L)
- Cxcl5 (C-X-C motif chemokine ligand 5)
- D630023F18Rik (RIKEN cDNA D630023F18 gene)
- Dcaf17 (DDB1 and CUL4 associated factor 17)
- Dcun1d1 (defective in cullin neddylation 1 domain containing 1)
- Dennd4a (DENN domain containing 4A)
- Dzip3 (DAZ interacting protein 3, zinc finger)
- Ehhadh (enoyl-Coenzyme A, hydratase/3-hydroxyacyl Coenzyme A dehydrogenase)
- Evi2b (ecotropic viral integration site 2b)
- Eya1 (EYA transcriptional coactivator and phosphatase 1)
- Fam53c (family with sequence similarity 53, member C)
- Fech (ferrochelatase)
- Fndc1 (fibronectin type III domain containing 1)
- Gabpb2 (GA repeat binding protein, beta 2)
- Gcnt4 (glucosaminyl (N-acetyl) transferase 4, core 2 (beta-1,6-N-acetylglucosaminyltransferase))
- Gfod1 (glucose-fructose oxidoreductase domain containing 1)
- Gon7 (GON7 subunit of KEOPS complex)
- Gpkow (G patch domain and KOW motifs)
- Grb2 (growth factor receptor bound protein 2)
- Hivep3 (human immunodeficiency virus type I enhancer binding protein 3)
- Il15ra (interleukin 15 receptor, alpha chain)
- Ints8 (integrator complex subunit 8)
- Klf8 (Kruppel-like transcription factor 8)
- Klhl13 (kelch-like 13)
- Lrp12 (low density lipoprotein-related protein 12)
- Mavs (mitochondrial antiviral signaling protein)
- Mkx (mohawk homeobox)
- Mylk (myosin, light polypeptide kinase)
- Nbeal1 (neurobeachin like 1)
- Npy1r (neuropeptide Y receptor Y1)
- Oas1e (2'-5' oligoadenylate synthetase 1E)
- Pck1 (phosphoenolpyruvate carboxykinase 1, cytosolic)
- Pgm2l1 (phosphoglucomutase 2-like 1)
- Pias1 (protein inhibitor of activated STAT 1)
- Plau (plasminogen activator, urokinase)
- Pofut1 (protein O-fucosyltransferase 1)
- Prkcd (protein kinase C, delta)
- Prps2 (phosphoribosyl pyrophosphate synthetase 2)
- Prrx1 (paired related homeobox 1)
- Pter (phosphotriesterase related)
- Ptprk (protein tyrosine phosphatase receptor type K)
- Rabgap1 (RAB GTPase activating protein 1)
- Rad51d (RAD51 paralog D)
- Rbbp5 (retinoblastoma binding protein 5, histone lysine methyltransferase complex subunit)
- Rdh1 (retinol dehydrogenase 1 (all trans))
- Rgl1 (ral guanine nucleotide dissociation stimulator,-like 1)
- Rgs20 (regulator of G-protein signaling 20)
- Rnasel (ribonuclease L (2', 5'-oligoisoadenylate synthetase-dependent))
- Rock2 (Rho-associated coiled-coil containing protein kinase 2)
- Rufy2 (RUN and FYVE domain-containing 2)
- Slc12a2 (solute carrier family 12, member 2)
- Slc61a1 (solute carrier family 61 member 1)
- Slc7a11 (solute carrier family 7 (cationic amino acid transporter, y+ system), member 11)
- Sort1 (sortilin 1)
- Srgap2 (SLIT-ROBO Rho GTPase activating protein 2)
- Strbp (spermatid perinuclear RNA binding protein)
- Tbx20 (T-box 20)
- Tll1 (tolloid-like)
- Tmem26 (transmembrane protein 26)
- Tmprss13 (transmembrane protease, serine 13)
- Tpm3 (tropomyosin 3, gamma)
- Tpte (transmembrane phosphatase with tensin homology)
- Ubap2l (ubiquitin-associated protein 2-like)
- Ube2v2 (ubiquitin-conjugating enzyme E2 variant 2)
- Ugt2b35 (UDP glucuronosyltransferase 2 family, polypeptide B35)
- Vps4b (vacuolar protein sorting 4B)
- Xiap (X-linked inhibitor of apoptosis)
- Xk (X-linked Kx blood group antigen, Kell and VPS13A binding protein)
- Zbtb39 (zinc finger and BTB domain containing 39)
- Zbtb7b (zinc finger and BTB domain containing 7B)
- Zdhhc5 (zinc finger, DHHC domain containing 5)
- Zeb2os (zinc finger E-box binding homeobox 2, opposite strand)
- Zfp128 (zinc finger protein 128)
- Zfp169 (zinc finger protein 169)
- Zfp462 (zinc finger protein 462)
- Zfp874b (zinc finger protein 874b)
- Zfp882 (zinc finger protein 882)
- Zfp955a (zinc finger protein 955A)
- Zscan4c (zinc finger and SCAN domain containing 4C)
